Pathway: Cyanoamino acid metabolism
KEGG reference pathway map00460
Class: Metabolism > Metabolism of other amino acids

## Cyanogenic glycoside biosynthesis, tyrosine => dhurrin (module M00369)
(1) L-Tyrosine => N-Hydroxy-L-tyrosine. Reaction R00730: L-Tyrosine + Oxygen + [Reduced NADPH---hemoprotein reductase] <=> N-Hydroxy-L-tyrosine + [Oxidized NADPH---hemoprotein reductase] + H2O [EC 1.14.14.36]. Catalysed by tyrosine N-monooxygenase (CYP79A1, K13027).
(2) N-Hydroxy-L-tyrosine => N,N-Dihydroxy-L-tyrosine. Reaction R04460: N-Hydroxy-L-tyrosine + Oxygen + [Reduced NADPH---hemoprotein reductase] <=> N,N-Dihydroxy-L-tyrosine + [Oxidized NADPH---hemoprotein reductase] + H2O [EC 1.14.14.36]. Catalysed by tyrosine N-monooxygenase (CYP79A1, K13027).
(3) N,N-Dihydroxy-L-tyrosine => (E)-4-Hydroxyphenylacetaldoxime. Reaction R07190: N,N-Dihydroxy-L-tyrosine <=> (E)-4-Hydroxyphenylacetaldehyde oxime + CO2 + H2O [EC 1.14.14.36]. Catalysed by tyrosine N-monooxygenase (CYP79A1, K13027).
(4) (E)-4-Hydroxyphenylacetaldoxime => (S)-4-Hydroxymandelonitrile. Reaction R05728: (E)-4-Hydroxyphenylacetaldehyde oxime + [Reduced NADPH---hemoprotein reductase] + Oxygen <=> (S)-4-Hydroxymandelonitrile + [Oxidized NADPH---hemoprotein reductase] + 2 H2O [EC 1.14.14.37]. Catalysed by 4-hydroxyphenylacetaldehyde oxime monooxygenase (CYP71E1, K13029).
(5) (S)-4-Hydroxymandelonitrile => Dhurrin. Reaction R04296: UDP-glucose + (S)-4-Hydroxymandelonitrile <=> UDP + Dhurrin [EC 2.4.1.85]. Catalysed by cyanohydrin beta-glucosyltransferase (UGT85B1, K13030).

## Further reactions
  (S)-4-Hydroxymandelonitrile => Hydrogen cyanide. Reaction R02676: (S)-4-Hydroxymandelonitrile <=> Hydrogen cyanide + 4-Hydroxybenzaldehyde [EC 4.1.2.11]. Catalysed by hydroxymandelonitrile lyase (K08249).
  Hydrogen cyanide => Ammonia. Reaction R00152: Hydrogen cyanide + 2 H2O <=> Ammonia + Formate [EC 3.5.5.-]. Catalysed by cyanide dihydratase (cynD, K18282).
  Hydrogen cyanide => Formamide. Reaction R01408: Formamide <=> Hydrogen cyanide + H2O [EC 4.2.1.66]. Catalysed by cyanide hydratase (K10675).
  Formamide => Ammonia. Reaction R00524: Formamide + H2O <=> Formate + Ammonia [EC 3.5.1.49]. Catalysed by formamidase (fmdA, K01455); formamidase (amiF, K28761). Genes: Arabidopsis AT4G37550, AT4G37560.
  Hydrogen cyanide => alpha-Aminopropiononitrile. Reaction R01410: Hydrogen cyanide + Acetaldehyde + Ammonia <=> alpha-Aminopropiononitrile + H2O.
  alpha-Aminopropiononitrile => Alanine. Reaction R03542: alpha-Aminopropiononitrile + 2 H2O <=> Alanine + Ammonia [EC 3.5.5.1]. Catalysed by nitrilase (K01501). Genes: budding yeast NIT1; Arabidopsis NIT2, NIT1, NIT3.
  Hydrogen cyanide => gamma-Amino-gamma-cyanobutanoate. Reaction R01650: Succinate semialdehyde + Hydrogen cyanide + Ammonia <=> gamma-Amino-gamma-cyanobutanoate + H2O.
  gamma-Amino-gamma-cyanobutanoate => Glutamate. Reaction R01887: gamma-Amino-gamma-cyanobutanoate + 2 H2O <=> Glutamate + Ammonia [EC 3.5.5.1]. Catalysed by nitrilase (K01501). Genes: budding yeast NIT1; Arabidopsis NIT2, NIT1, NIT3.
  Hydrogen cyanide + L-Cysteine => 3-Cyano-L-alanine. Reaction R03524: L-Cysteine + Hydrogen cyanide <=> Hydrogen sulfide + 3-Cyano-L-alanine [EC 4.4.1.9]. Catalysed by L-3-cyanoalanine synthase/ cysteine synthase (ATCYSC1, K13034). Genes: Arabidopsis CYSC1.
  3-Cyano-L-alanine => L-Aspartate. Reaction R00486: 3-Cyano-L-alanine + 2 H2O <=> L-Aspartate + Ammonia [EC 3.5.5.4]. Catalysed by beta-cyano-L-alanine hydratase/nitrilase (NIT4, K13035). Genes: Arabidopsis NIT4.
  L-Aspartate => L-Asparagine. Reaction R00483: ATP + L-Aspartate + Ammonia <=> AMP + Diphosphate + L-Asparagine [EC 6.3.1.1, 6.3.5.4]. Catalysed by aspartate--ammonia ligase (asnA, K01914). Genes: E. coli asnA.
  L-Asparagine => L-Aspartate. Reaction R00485: L-Asparagine + H2O <=> L-Aspartate + Ammonia [EC 3.5.1.1, 3.5.1.38, 3.5.5.4]. Catalysed by L-asparaginase (ansA, ansB, K01424); L-asparaginase / beta-aspartyl-peptidase (ASRGL1, iaaA, K13051). Genes: human ASRGL1; budding yeast ASP1, ASP3-1, ASP3-2, ASP3-3, ASP3-4; Arabidopsis ASPGB1, ASPGA1; E. coli ansA, ansB, iaaA.
  3-Cyano-L-alanine => L-Asparagine. Reaction R01267: L-Asparagine <=> 3-Cyano-L-alanine + H2O [EC 3.5.5.4, 4.2.1.65]. Catalysed by beta-cyano-L-alanine hydratase/nitrilase (NIT4, K13035). Genes: Arabidopsis NIT4.
  3-Cyano-L-alanine => gamma-Glutamyl-beta-cyanoalanine. Reaction R03970: 3-Cyano-L-alanine + L-Glutamate <=> gamma-Glutamyl-beta-cyanoalanine + H2O [EC 2.3.2.2]. Catalysed by gamma-glutamyltranspeptidase / glutathione hydrolase (ggt, K00681); gamma-glutamyltranspeptidase / glutathione hydrolase / leukotriene-C4 hydrolase (GGT1_5, CD224, K18592). Genes: human GGT6, GGT1, GGT7, GGT5, GGT2; budding yeast ECM38; Arabidopsis GGT3, GGT4, GGT1, GGT2; E. coli ggt.
  3-Cyano-L-alanine => 3-Aminopropiononitrile. Reaction R06614: 3-Cyano-L-alanine <=> 3-Aminopropiononitrile + CO2 [EC 4.1.1.-].
  3-Aminopropiononitrile => gamma-Glutamyl-beta-aminopropiononitrile. Reaction R03971: 3-Aminopropiononitrile + L-Glutamate <=> gamma-Glutamyl-beta-aminopropiononitrile + H2O [EC 2.3.2.2]. Catalysed by gamma-glutamyltranspeptidase / glutathione hydrolase (ggt, K00681); gamma-glutamyltranspeptidase / glutathione hydrolase / leukotriene-C4 hydrolase (GGT1_5, CD224, K18592). Genes: human GGT6, GGT1, GGT7, GGT5, GGT2; budding yeast ECM38; Arabidopsis GGT3, GGT4, GGT1, GGT2; E. coli ggt.
  Dhurrin => (S)-4-Hydroxymandelonitrile. Reaction R10035: Dhurrin + H2O <=> (S)-4-Hydroxymandelonitrile + beta-D-Glucose [EC 3.2.1.21]. Catalysed by beta-glucosidase (K01188); beta-glucosidase (bglX, K05349); beta-glucosidase (bglB, K05350). Genes: human GBA3; Arabidopsis BGLU11, BGLU40, BGLU1, BGLU4, BGLU5, BGLU6, BGLU21, BGLU22, ATA27, BGLU14, BGLU33, BGLU15, BGLU28, BGLU29, BGLU17, PEN2, BGLU25, PYK10, BGLU19, AT3G47050, BGLU27, BGLU16, DIN2, BGLU7, BGLU8, BGLU3, BGLU9, BGLU10, BGLU2, BGLU31, BGLU32, BGLU24, BGLU42, BGLU12, BGLU13, BGLU41, AT3G47000, AT3G47010, AT3G47040, AT5G04885, AT5G20940, AT5G20950, BGLU45, BGLU46, BGLU43, BGLU44, BGLU47; E. coli bglX.
  Glycine <=> L-Serine. Reaction R00945: 5,10-Methylenetetrahydrofolate + Glycine + H2O <=> Tetrahydrofolate + L-Serine [EC 2.1.2.1]. Catalysed by glycine hydroxymethyltransferase (glyA, SHMT, K00600). Genes: human SHMT1, SHMT2; budding yeast SHM1, SHM2; Arabidopsis SHM6, SHM7, EDA36, SHM4, SHM3, SHM1, SHM2; E. coli glyA.
  Glycine => Hydrogen cyanide. Reaction R05704: Glycine + 2 Acceptor <=> Hydrogen cyanide + CO2 + 2 Reduced acceptor [EC 1.4.99.5]. Catalysed by hydrogen cyanide synthase HcnA (hcnA, K10814); hydrogen cyanide synthase HcnB (hcnB, K10815); hydrogen cyanide synthase HcnC (hcnC, K10816).
  L-Phenylalanine => N-Hydroxy-L-phenylalanine. Reaction R09579: L-Phenylalanine + Oxygen + [Reduced NADPH---hemoprotein reductase] <=> N-Hydroxy-L-phenylalanine + [Oxidized NADPH---hemoprotein reductase] + H2O [EC 1.14.14.40]. Catalysed by phenylalanine N-monooxygenase (CYP79A2, K12153). Genes: Arabidopsis CYP79A2, CYP79A3P.
  N-Hydroxy-L-phenylalanine => N,N-Dihydroxy-L-phenylalanine. Reaction R09580: N-Hydroxy-L-phenylalanine + Oxygen + [Reduced NADPH---hemoprotein reductase] <=> N,N-Dihydroxy-L-phenylalanine + [Oxidized NADPH---hemoprotein reductase] + H2O [EC 1.14.14.40]. Catalysed by phenylalanine N-monooxygenase (CYP79A2, K12153). Genes: Arabidopsis CYP79A2, CYP79A3P.
  N,N-Dihydroxy-L-phenylalanine => (E)-Phenylacetaldoxime. Reaction R09581: N,N-Dihydroxy-L-phenylalanine <=> (E)-Phenylacetaldoxime + CO2 + H2O [EC 1.14.14.40]. Catalysed by phenylalanine N-monooxygenase (CYP79A2, K12153). Genes: Arabidopsis CYP79A2, CYP79A3P.
  Reaction R10041: (E)-Phenylacetaldoxime <=> (Z)-Phenylacetaldehyde oxime [EC 1.14.14.44]. Catalysed by phenylacetaldehyde oxime monooxygenase (CYP71AN24, K00495).
  (Z)-Phenylacetaldehyde oxime => Phenylacetonitrile. Reaction R07638: (Z)-Phenylacetaldehyde oxime <=> Phenylacetonitrile + H2O [EC 1.14.14.44, 4.8.1.4]. Catalysed by phenylacetaldehyde oxime monooxygenase (CYP71AN24, K00495); phenylacetaldoxime dehydratase (oxdB, K10566).
  Phenylacetonitrile => Mandelonitrile. Reaction R11733: Phenylacetonitrile + [Reduced NADPH---hemoprotein reductase] + Oxygen <=> Mandelonitrile + [Oxidized NADPH---hemoprotein reductase] + H2O [EC 1.14.14.44, 1.14.14.77]. Catalysed by phenylacetaldehyde oxime monooxygenase (CYP71AN24, K00495).
  Mandelonitrile => Hydrogen cyanide. Reaction R01767: Mandelonitrile <=> Hydrogen cyanide + Benzaldehyde [EC 4.1.2.10]. Catalysed by (R)-mandelonitrile lyase (MDL3, K08248); (R)-mandelonitrile lyase (HNL, K20802). Genes: Arabidopsis AT1G73050, MES5.
  Mandelonitrile => Prunasin. Reaction R10638: Mandelonitrile + UDP-glucose <=> Prunasin + UDP [EC 2.4.1.354]. Catalysed by (R)-mandelonitrile beta-glucosyltransferase (UGT85A19, K22706).
  Prunasin => Mandelonitrile. Reaction R02558: Prunasin + H2O <=> Mandelonitrile + D-Glucose [EC 3.2.1.118, 3.2.1.21]. Catalysed by beta-glucosidase (K01188); beta-glucosidase (bglX, K05349); beta-glucosidase (bglB, K05350); prunasin beta-glucosidase (PH, K13032). Genes: human GBA3; Arabidopsis BGLU11, BGLU40, BGLU1, BGLU4, BGLU5, BGLU6, BGLU21, BGLU22, ATA27, BGLU14, BGLU33, BGLU15, BGLU28, BGLU29, BGLU17, PEN2, BGLU25, PYK10, BGLU19, AT3G47050, BGLU27, BGLU16, DIN2, BGLU7, BGLU8, BGLU3, BGLU9, BGLU10, BGLU2, BGLU31, BGLU32, BGLU24, BGLU42, BGLU12, BGLU13, BGLU41, AT3G47000, AT3G47010, AT3G47040, AT5G04885, AT5G20940, AT5G20950, BGLU45, BGLU46, BGLU43, BGLU44, BGLU47; E. coli bglX.
  Prunasin => Amygdalin. Reaction R10639: Prunasin + UDP-glucose <=> Amygdalin + UDP.
  Amygdalin => Prunasin. Reaction R02985: Prunasin + D-Glucose <=> Amygdalin + H2O [EC 3.2.1.117, 3.2.1.21]. Catalysed by beta-glucosidase (K01188); beta-glucosidase (bglX, K05349); beta-glucosidase (bglB, K05350); amygdalin beta-glucosidase (AH, K13031). Genes: human GBA3; Arabidopsis BGLU11, BGLU40, BGLU1, BGLU4, BGLU5, BGLU6, BGLU21, BGLU22, ATA27, BGLU14, BGLU33, BGLU15, BGLU28, BGLU29, BGLU17, PEN2, BGLU25, PYK10, BGLU19, AT3G47050, BGLU27, BGLU16, DIN2, BGLU7, BGLU8, BGLU3, BGLU9, BGLU10, BGLU2, BGLU31, BGLU32, BGLU24, BGLU42, BGLU12, BGLU13, BGLU41, AT3G47000, AT3G47010, AT3G47040, AT5G04885, AT5G20940, AT5G20950, BGLU45, BGLU46, BGLU43, BGLU44, BGLU47; E. coli bglX.
  L-Isoleucine => N-Hydroxy-L-isoleucine. Reaction R10027: L-Isoleucine + Oxygen + [Reduced NADPH---hemoprotein reductase] <=> N-Hydroxy-L-isoleucine + [Oxidized NADPH---hemoprotein reductase] + H2O [EC 1.14.14.38, 1.14.14.39]. Catalysed by valine N-monooxygenase (CYP79D1_2, K13401); isoleucine N-monooxygenase (CYP79D3_4, K14984).
  N-Hydroxy-L-isoleucine => N,N-Dihydroxy-L-isoleucine. Reaction R10028: N-Hydroxy-L-isoleucine + Oxygen + [Reduced NADPH---hemoprotein reductase] <=> N,N-Dihydroxy-L-isoleucine + [Oxidized NADPH---hemoprotein reductase] + H2O [EC 1.14.14.38, 1.14.14.39]. Catalysed by valine N-monooxygenase (CYP79D1_2, K13401); isoleucine N-monooxygenase (CYP79D3_4, K14984).
  N,N-Dihydroxy-L-isoleucine => (E)-2-Methylbutanal oxime. Reaction R10029: N,N-Dihydroxy-L-isoleucine <=> (E)-2-Methylbutanal oxime + CO2 + H2O [EC 1.14.14.38, 1.14.14.39]. Catalysed by valine N-monooxygenase (CYP79D1_2, K13401); isoleucine N-monooxygenase (CYP79D3_4, K14984).
  Reaction R10030: (E)-2-Methylbutanal oxime <=> (Z)-2-Methylbutanal oxime [EC 1.14.14.41]. Catalysed by (E)-2-methylbutanal oxime monooxygenase (CYP71E7, K16265).
  (Z)-2-Methylbutanal oxime => (2R)-2-Hydroxy-2-methylbutanenitrile. Reaction R10036: (Z)-2-Methylbutanal oxime + NADPH + H+ + Oxygen <=> (2R)-2-Hydroxy-2-methylbutanenitrile + NADP+ + 2 H2O.
  (2R)-2-Hydroxy-2-methylbutanenitrile => Hydrogen cyanide. Reaction R09358: (2R)-2-Hydroxy-2-methylbutanenitrile <=> Methyl ethyl ketone + Hydrogen cyanide [EC 4.1.2.46]. Catalysed by aliphatic (R)-hydroxynitrile lyase (K14577).
  (2R)-2-Hydroxy-2-methylbutanenitrile => Lotaustralin. Reaction R10037: (2R)-2-Hydroxy-2-methylbutanenitrile + UDP-glucose <=> UDP + Lotaustralin [EC 2.4.1.63]. Catalysed by cyanohydrin UDP-glucosyltransferase (UGT85K, K16266).
  Lotaustralin => (2R)-2-Hydroxy-2-methylbutanenitrile. Reaction R10039: Lotaustralin + H2O <=> (2R)-2-Hydroxy-2-methylbutanenitrile + beta-D-Glucose [EC 3.2.1.21]. Catalysed by beta-glucosidase (K01188); beta-glucosidase (bglX, K05349); beta-glucosidase (bglB, K05350). Genes: human GBA3; Arabidopsis BGLU11, BGLU40, BGLU1, BGLU4, BGLU5, BGLU6, BGLU21, BGLU22, ATA27, BGLU14, BGLU33, BGLU15, BGLU28, BGLU29, BGLU17, PEN2, BGLU25, PYK10, BGLU19, AT3G47050, BGLU27, BGLU16, DIN2, BGLU7, BGLU8, BGLU3, BGLU9, BGLU10, BGLU2, BGLU31, BGLU32, BGLU24, BGLU42, BGLU12, BGLU13, BGLU41, AT3G47000, AT3G47010, AT3G47040, AT5G04885, AT5G20940, AT5G20950, BGLU45, BGLU46, BGLU43, BGLU44, BGLU47; E. coli bglX.
  L-Valine => N-Hydroxy-L-valine. Reaction R10031: L-Valine + Oxygen + [Reduced NADPH---hemoprotein reductase] <=> N-Hydroxy-L-valine + [Oxidized NADPH---hemoprotein reductase] + H2O [EC 1.14.14.38, 1.14.14.39]. Catalysed by valine N-monooxygenase (CYP79D1_2, K13401); isoleucine N-monooxygenase (CYP79D3_4, K14984).
  N-Hydroxy-L-valine => N,N-Dihydroxy-L-valine. Reaction R10032: N-Hydroxy-L-valine + Oxygen + [Reduced NADPH---hemoprotein reductase] <=> N,N-Dihydroxy-L-valine + [Oxidized NADPH---hemoprotein reductase] + H2O [EC 1.14.14.38, 1.14.14.39]. Catalysed by valine N-monooxygenase (CYP79D1_2, K13401); isoleucine N-monooxygenase (CYP79D3_4, K14984).
  N,N-Dihydroxy-L-valine => (E)-2-Methylpropanal oxime. Reaction R10033: N,N-Dihydroxy-L-valine <=> (E)-2-Methylpropanal oxime + CO2 + H2O [EC 1.14.14.38, 1.14.14.39]. Catalysed by valine N-monooxygenase (CYP79D1_2, K13401); isoleucine N-monooxygenase (CYP79D3_4, K14984).
  Reaction R10034: (E)-2-Methylpropanal oxime <=> (Z)-2-Methylpropanal oxime [EC 1.14.14.41]. Catalysed by (E)-2-methylbutanal oxime monooxygenase (CYP71E7, K16265).
  (Z)-2-Methylpropanal oxime => Acetone cyanohydrin. Reaction R10038: (Z)-2-Methylpropanal oxime + NADPH + H+ + Oxygen <=> Acetone cyanohydrin + NADP+ + 2 H2O.
  Acetone cyanohydrin => Hydrogen cyanide. Reaction R01553: Acetone cyanohydrin <=> Hydrogen cyanide + Acetone [EC 4.1.2.46, 4.1.2.47]. Catalysed by (S)-hydroxynitrile lyase (HNL, K13033); aliphatic (R)-hydroxynitrile lyase (K14577).
  Acetone cyanohydrin => Linamarin. Reaction R03625: UDP-glucose + Acetone cyanohydrin <=> UDP + Linamarin [EC 2.4.1.63]. Catalysed by cyanohydrin UDP-glucosyltransferase (UGT85K, K16266).
  Linamarin => Acetone cyanohydrin. Reaction R10040: Linamarin + H2O <=> Acetone cyanohydrin + beta-D-Glucose [EC 3.2.1.21]. Catalysed by beta-glucosidase (K01188); beta-glucosidase (bglX, K05349); beta-glucosidase (bglB, K05350). Genes: human GBA3; Arabidopsis BGLU11, BGLU40, BGLU1, BGLU4, BGLU5, BGLU6, BGLU21, BGLU22, ATA27, BGLU14, BGLU33, BGLU15, BGLU28, BGLU29, BGLU17, PEN2, BGLU25, PYK10, BGLU19, AT3G47050, BGLU27, BGLU16, DIN2, BGLU7, BGLU8, BGLU3, BGLU9, BGLU10, BGLU2, BGLU31, BGLU32, BGLU24, BGLU42, BGLU12, BGLU13, BGLU41, AT3G47000, AT3G47010, AT3G47040, AT5G04885, AT5G20940, AT5G20950, BGLU45, BGLU46, BGLU43, BGLU44, BGLU47; E. coli bglX.
  Reaction R11639: (Z)-2-Methylbutanal oxime <=> 2-Methylbutanenitrile + H2O [EC 1.14.14.41]. Catalysed by (E)-2-methylbutanal oxime monooxygenase (CYP71E7, K16265).
  Reaction R11640: 2-Methylbutanenitrile + [Reduced NADPH---hemoprotein reductase] + Oxygen <=> (2R)-2-Hydroxy-2-methylbutanenitrile + [Oxidized NADPH---hemoprotein reductase] + H2O [EC 1.14.14.41]. Catalysed by (E)-2-methylbutanal oxime monooxygenase (CYP71E7, K16265).
  Reaction R11641: (Z)-2-Methylpropanal oxime <=> Isobutyronitrile + H2O [EC 1.14.14.41]. Catalysed by (E)-2-methylbutanal oxime monooxygenase (CYP71E7, K16265).
  Reaction R11642: Isobutyronitrile + [Reduced NADPH---hemoprotein reductase] + Oxygen <=> Acetone cyanohydrin + [Oxidized NADPH---hemoprotein reductase] + H2O [EC 1.14.14.41]. Catalysed by (E)-2-methylbutanal oxime monooxygenase (CYP71E7, K16265).

## Modules
  Cyanogenic glycoside biosynthesis, tyrosine => dhurrin (M00369)

## Related pathways
  Alanine, aspartate and glutamate metabolism (map00250)
  Glycine, serine and threonine metabolism (map00260)
  Cysteine and methionine metabolism (map00270)
  Valine, leucine and isoleucine biosynthesis (map00290)
  Tyrosine metabolism (map00350)
  Phenylalanine metabolism (map00360)
  beta-Alanine metabolism (map00410)
  Selenocompound metabolism (map00450)
  D-Amino acid metabolism (map00470)
  Glutathione metabolism (map00480)
  Nitrogen metabolism (map00910)

## Cross-references
  GO: 0033052 0019756

## References
  Maruyama A et al. Beta-cyanoalanine synthase and cysteine synthase from potato: molecular cloning, biochemical characterization, and spatial and hormonal regulation. Plant Mol Biol 46:749-60 (2001) doi:10.1023/A:1011629703784
  Andersen MD et al. Cytochromes P-450 from cassava (Manihot esculenta Crantz) catalyzing the first steps in the biosynthesis of the cyanogenic glucosides linamarin and lotaustralin. Cloning, functional expression in Pichia pastoris, and substrate specificity of the isolated recombinant enzymes. J Biol Chem 275:1966-75 (2000) doi:10.1074/jbc.275.3.1966
  Hickel A et al. Hydroxynitrile lyases: Functions and properties Physiol Plant 98:891-898 (1996) doi:10.1111/j.1399-3054.1996.tb06700.x
  PubMed ids linked to this entry: 10636899, 11575729
